LMO2: pathway-derived functional interactions
Reactome functional interaction network. Organism: Homo sapiens.

LMO2 is acted on by [activation] CCNH, CDK7, MNAT1.
LMO2 is acted on by [expression control, same complex] GATA1.
LMO2 is acted on by [expression control] CEBPB, EP300, JUN, JUND, RXRA.
LMO2 is functionally linked, without direction, to [same complex, shared input] CBFB, RUNX1.
LMO2 is functionally linked, without direction, to [same complex] GATA2, GATA3, LDB1, MYB, TAL1, TCF12, TCF3.